Regulon: ArgR regulon
Organism: Erwinia amylovora ATCC 49946
Source: RegPrecise 3
Regulator type: Transcription factor
Regulation mode: repressor
Size: 20 genes in 9 operons
Method: comparative genomics reconstruction; positions are relative to the first gene's start codon
Biological process: Arginine biosynthesis; Arginine degradation
Effector: Arginine
Regulator family: ArgR
Regulator locus tag: EAM_3122
Regulog: ArgR - Enterobacteriales

Regulated operons:
Operon argA
  Sites: AAAGAATAAAAATACACT at -50 (score 4.7); ATCGAATAATAATGCATA at -29 (score 4.9)
  argA (EAM_2726): N-alpha-acetylglutamate synthase
Operon argF
  Sites: TATGCATATTAATACCGT at -60 (score 4.2); ATTGAATTTAAATTCACT at -39 (score 5.5)
  argF (EAM_3053): ornithine carbamoyltransferase
Operon argR
  Sites: TTTGCATAAAAATTCATT at -83 (score 5.3); ATTGCATAATAATGTAAA at -63 (score 4.7)
  argR (EAM_3122): arginine repressor
Operon artP-artI-artQ-artM-artJ
  Sites: AATAAATTTTAACGCACA at -83 (score 3.8); ATTGCATAACTATTCTGT at -62 (score 4.5)
  artP (EAM_1311): arginine ABC transporter, ATP-binding protein
  artI (EAM_1310): arginine ABC transporter, substrate-binding protein
  artQ (EAM_1309): arginine ABC transporter, permease protein
  artM (EAM_1308): arginine ABC transporter, permease protein
  artJ (EAM_1307): arginine ABC transporter, substrate-binding protein
Operon astC-astA-astD-astB-astE
  Site: AGTGCATAATTGTGCTGA at -258 (score 3.9)
  astC (EAM_1606): acetylornithine and succinylornithine aminotransferase
  astA (EAM_1607): arginine succinyltransferase
  astD (EAM_1608): succinylglutamic semialdehyde dehydrogenase
  astB (EAM_1609): succinylarginine dihydrolase
  astE (EAM_1610): succinylglutamate desuccinylase
Operon argB-argG-argH
  Sites: TATCAATATTCATGCATT at -139 (score 4.2); AGTGAATAAAAATACAAT at -118 (score 5.2)
  argB (EAM_0138): acetylglutamate kinase
  argG (EAM_0139): argininosuccinate synthase
  argH (EAM_0140): hypothetical protein
Operon argE
  Sites: ATTGTATTTTTATTCACT at -65 (score 5.2); AATGCATGAATATTGATA at -44 (score 4.2)
  argE (EAM_0137): acetylornithine deacetylase
Operon argD
  Sites: TTTGACTTTTTATGCATA at -70 (score 4.7); TATGACTATATTTTCATA at -49 (score 4.2)
  argD (EAM_3227): acetylornithine/succinyldiaminopimelate aminotransferase
Operon carA-carB
  Site: CCTGAATTAATATGCAGA at -49 (score 4.5)
  carA (EAM_0660): carbamoyl-phosphate synthase small subunit
  carB (EAM_0661): carbamoyl-phosphate synthase large subunit
